Prok1
Organism: Mus musculus
Protein name: Prokineticin-1

Receptors in cell-cell communication lists:
1. Prokr1 (Prokineticin receptor 1): listed by Baccin 2020, Cain 2020, CellChatDB v2, CellTalkDB, ConnectomeDB2025, LIANA mouse consensus, NicheNet v1, Skelly 2018, Yuzwa 2016; PROK signalling; secreted signaling; inferred from the human pair; GrowthFactor; secreted ligand; curators' verdict: not expressed; PMID 24496457, 30711026, 12054613, 11886876, 15772293
2. Prokr2 (Prokineticin receptor 2): listed by Baccin 2020, Cain 2020, CellChatDB v2, CellTalkDB, ConnectomeDB2025, LIANA mouse consensus, NicheNet v1, OmniPath ligrecextra, Skelly 2018; PROK signalling; secreted signaling; inferred from the human pair; stimulation; GrowthFactor; secreted ligand; curators' verdict: not expressed; PMID 24496457, 30711026, 12054613, 15772293, 11886876
3. Adra1a (Alpha-1A adrenergic receptor): listed by NicheNet v1; predicted
4. Adra1b (Alpha-1B adrenergic receptor): listed by NicheNet v1; predicted
5. Adra1d (Alpha-1D adrenergic receptor): listed by NicheNet v1; predicted
6. Agtr1a (Type-1 angiotensin II receptor A): listed by NicheNet v1; predicted
7. Avpr1a (Vasopressin V1a receptor): listed by NicheNet v1; predicted
8. Avpr1b (Vasopressin V1b receptor): listed by NicheNet v1; predicted
9. Bdkrb1 (B1 bradykinin receptor): listed by NicheNet v1; predicted
10. Bdkrb2 (B2 bradykinin receptor): listed by NicheNet v1; predicted
11. Casr (Extracellular calcium-sensing receptor): listed by NicheNet v1; predicted
12. Cckar (Cholecystokinin receptor type A): listed by NicheNet v1; predicted
13. Cckbr (Gastrin/cholecystokinin type B receptor): listed by NicheNet v1; predicted
14. Chrm1 (Muscarinic acetylcholine receptor M1): listed by NicheNet v1; predicted
15. Chrm3 (Muscarinic acetylcholine receptor M3): listed by NicheNet v1; predicted
16. Chrm5 (Muscarinic acetylcholine receptor M5): listed by NicheNet v1; predicted
17. Cysltr1 (Cysteinyl leukotriene receptor 1): listed by NicheNet v1; predicted
18. Cysltr2 (Cysteinyl leukotriene receptor 2): listed by NicheNet v1; predicted
19. Ednra (Endothelin-1 receptor): listed by NicheNet v1; predicted
20. Ednrb (Endothelin receptor type B): listed by NicheNet v1; predicted
21. F2r (Proteinase-activated receptor 1): listed by NicheNet v1; predicted
22. F2rl1 (Proteinase-activated receptor 2): listed by NicheNet v1; predicted
23. F2rl2 (Proteinase-activated receptor 3): listed by NicheNet v1; predicted
24. F2rl3 (Proteinase-activated receptor 4): listed by NicheNet v1; predicted
25. Ffar1 (Free fatty acid receptor 1): listed by NicheNet v1; predicted
26. Ffar2 (Free fatty acid receptor 2): listed by NicheNet v1; predicted
27. Ffar3 (Free fatty acid receptor 3): listed by NicheNet v1; predicted
28. Fpr2 (Formyl peptide receptor 2): listed by NicheNet v1; predicted
29. Gcgr (Glucagon receptor): listed by NicheNet v1; predicted
30. Ghsr (Growth hormone secretagogue receptor type 1): listed by NicheNet v1; predicted
31. Gnrhr (Gonadotropin-releasing hormone receptor): listed by NicheNet v1; predicted
32. Gpr132 (Probable G protein-coupled receptor 132): listed by NicheNet v1; predicted
33. Gpr17 (Uracil nucleotide/cysteinyl leukotriene receptor): listed by NicheNet v1; predicted
34. Gpr4 (G protein-coupled receptor 4): listed by NicheNet v1; predicted
35. Gpr65 (G protein-coupled receptor 65): listed by NicheNet v1; predicted
36. Gpr68 (G protein-coupled receptor 68): listed by NicheNet v1; predicted
37. Gprc6a (G protein-coupled receptor family C group 6 member A): listed by NicheNet v1; predicted
38. Grm1 (Metabotropic glutamate receptor 1): listed by NicheNet v1; predicted
39. Grm5 (Metabotropic glutamate receptor 5): listed by NicheNet v1; predicted
40. Grpr (Gastrin-releasing peptide receptor): listed by NicheNet v1; predicted
41. Hcrtr1 (Orexin/Hypocretin receptor type 1): listed by NicheNet v1; predicted
42. Hcrtr2 (Orexin receptor type 2): listed by NicheNet v1; predicted
43. Hrh1 (Histamine H1 receptor): listed by NicheNet v1; predicted
44. Htr2a (5-hydroxytryptamine receptor 2A): listed by NicheNet v1; predicted
45. Htr2b (5-hydroxytryptamine receptor 2B): listed by NicheNet v1; predicted
46. Htr2c (5-hydroxytryptamine receptor 2C): listed by NicheNet v1; predicted
47. Kiss1r (KiSS-1 receptor): listed by NicheNet v1; predicted
48. Lpar1 (Lysophosphatidic acid receptor 1): listed by NicheNet v1; predicted
49. Lpar2 (Lysophosphatidic acid receptor 2): listed by NicheNet v1; predicted
50. Lpar3 (Lysophosphatidic acid receptor 3): listed by NicheNet v1; predicted
51. Lpar4 (Lysophosphatidic acid receptor 4): listed by NicheNet v1; predicted
52. Lpar5 (Lysophosphatidic acid receptor 5): listed by NicheNet v1; predicted
53. Lpar6 (Lysophosphatidic acid receptor 6): listed by NicheNet v1; predicted
54. Ltb4r1: listed by NicheNet v1; predicted
55. Ltb4r2 (Leukotriene B4 receptor 2): listed by NicheNet v1; predicted
56. Mchr1 (Melanin-concentrating hormone receptor 1): listed by NicheNet v1; predicted
57. Nmbr (Neuromedin-B receptor): listed by NicheNet v1; predicted
58. Nmur1 (Neuromedin-U receptor 1): listed by NicheNet v1; predicted
59. Nmur2 (Neuromedin-U receptor 2): listed by NicheNet v1; predicted
60. Npffr1: listed by NicheNet v1; predicted
61. Npffr2 (Neuropeptide FF receptor 2): listed by NicheNet v1; predicted
62. Npsr1 (Neuropeptide S receptor): listed by NicheNet v1; predicted
63. Ntsr1 (Neurotensin receptor type 1): listed by NicheNet v1; predicted
64. Ntsr2 (Neurotensin receptor type 2): listed by NicheNet v1; predicted
65. Opn4 (Melanopsin): listed by NicheNet v1; predicted
66. Oxtr (Oxytocin receptor): listed by NicheNet v1; predicted
67. P2ry1 (P2Y purinoceptor 1): listed by NicheNet v1; predicted
68. P2ry10 (Putative P2Y purinoceptor 10): listed by NicheNet v1; predicted
69. P2ry2 (P2Y purinoceptor 2): listed by NicheNet v1; predicted
70. P2ry6 (P2Y purinoceptor 6): listed by NicheNet v1; predicted
71. Ptafr (Platelet-activating factor receptor): listed by NicheNet v1; predicted
72. Ptger1 (Prostaglandin E2 receptor EP1 subtype): listed by NicheNet v1; predicted
73. Ptgfr (Prostaglandin F2-alpha receptor): listed by NicheNet v1; predicted
74. Qrfpr (Pyroglutamylated RF-amide peptide receptor): listed by NicheNet v1; predicted
75. Tacr1 (Substance-P receptor): listed by NicheNet v1; predicted
76. Tacr2 (Substance-K receptor): listed by NicheNet v1; predicted
77. Tacr3 (Neuromedin-K receptor): listed by NicheNet v1; predicted
78. Tbxa2r (Thromboxane A2 receptor): listed by NicheNet v1; predicted
79. Trhr (Thyrotropin-releasing hormone receptor): listed by NicheNet v1; predicted
80. Uts2r (Urotensin-2 receptor): listed by NicheNet v1; predicted
81. Xcr1 (Chemokine XC receptor 1): listed by NicheNet v1; predicted